Possible Homo sapiens genes, matched automatically to the figure's text: CTNNB1, TCF7, AR, SOX2

Caption: Together, these increased β-catenin expression and that of the transcription factor TCF7, which led to increased expression of the target gene MYC. Furthermore, binding to the stem cell regulator SOX2 promoted cancer development and enhanced chemotherapy resistance.
Paper: SNORD1C maintains stemness and 5-FU resistance by activation of Wnt signaling pathway in colorectal cancer. Yonghui Liu, et al. Cell Death Discov. 2022;8:200. PMC9010412, F6
Pathway figure: SNORD1C was upregulated in CRC, which activated the canonical Wnt/Beta-catenin pathway and promoted the development of cancer stem cells
